Relations of Homo sapiens EIF2D in Comparative Toxicogenomics Database, through Pathway Commons
This database curates links between chemicals and genes. Its gene-to-gene pairs are inferred by rule, often only because both genes are linked to the same chemical, so the cited papers may not show a direct effect.

EIF2D has its state changed by AQP7 [PMID 11972053, 32406909]; AQP9 [PMID 11972053, 19341753, 32406909]; AS3MT [PMID 28537708, 32406909]; CTSL [PMID 23968587, 32406909]; GSTO1 [PMID 16930657, 32406909]; OGA; PNP [PMID 12928150, 19248796, 32406909]; SLCO1B1 [PMID 16479312, 32406909].
EIF2D is affected by acrolein [PMID 32699268, 32845096]; aflatoxin B1 [PMID 27153756]; all-trans-retinoic acid [PMID 33167477]; alpha-pinene [PMID 32699268]; aristolochic acid A [PMID 33212167]; arsenite(3-) [PMID 32406909]; bisphenol A [PMID 21786754, 30903817]; cisplatin [PMID 27392435]; enzyme inhibitor [PMID 23301498]; methylmercury chloride [PMID 23458150, 28001369]; ozone [PMID 32699268, 32845096]; ribonucleotide; sodium arsenite [PMID 30528433, 33939924]; valproic acid [PMID 23179753, 25192806, 25979313, 27188386]; volatile organic compound [PMID 32699268].
EIF2D is in a complex with CAPRIN1; G3BP1.